1,8-dinitropyrene
Homo sapiens, Comparative Toxicogenomics Database, MeSH C033310

1,8-dinitropyrene results in increased expression of mRNA:
- CYP1B1, EREG, TIPARP (PMID 21887816)
- CYP1A1 (PMID 12107646)

Interactions in context:
- [AKR1C1 protein results in increased degradation of 1,8-dinitropyrene] which results in increased abundance of 1-amino-8-nitropyrene (PMID 36399404)
- [AKR1C3 protein results in increased degradation of 1,8-dinitropyrene] which results in increased abundance of 1-amino-8-nitropyrene (PMID 36399404)
- [CYP1A1 protein co-treated with POR protein] results in increased metabolism of 1,8-dinitropyrene (PMID 11113705)
- [CYP1B1 protein co-treated with POR protein] results in increased metabolism of 1,8-dinitropyrene (PMID 11113705)
